Organism: Botrytis cinerea (strain B05.10) (Noble rot fungus) (Botryotinia fuckeliana)

Sub-pathway: quinolinate from L-kynurenine
Step 2 of 3: Kynureninase, gene bna5, UniProt A6RSP5, EC 3.7.1.3
  L-kynurenine + H2O = anthranilate + L-alanine + H(+) [RHEA:16813]
  3-hydroxy-L-kynurenine + H2O = 3-hydroxyanthranilate + L-alanine + H(+) [RHEA:25143]
  Cofactors: pyridoxal 5'-phosphate
  Location: Cytoplasm
  Function: Catalyzes the cleavage of L-kynurenine (L-Kyn) and L-3-hydroxykynurenine (L-3OHKyn) into anthranilic acid (AA) and 3-hydroxyanthranilic acid (3-OHAA), respectively.
  Evidence for the pathway: by sequence model

Pathway: NAD(+) biosynthesis (cofactor biosynthesis) in Botrytis cinerea (strain B05.10) (Noble rot fungus) (Botryotinia fuckeliana).
